Regulated entity: AMPA
Type: protein family
Organism: Homo sapiens
Identifier: SIGNOR-PF58
Members: GRIA1, GRIA2, GRIA3, GRIA4

Curated causal relations that act on it:
- NPTX1 (Neuronal pentraxin-1) up-regulates the activity of AMPA (protein family) by binding.
  Evidence (PMID 15115814; Mus musculus, neuron; inferred from family member): We found that NP1 colocalizes and physically associates with the fast excitatory GluR1 AMPA receptors and that hypoxia induces a time-dependent increase in the NP1-GluR1 interactions. Thus hypoxia recruits NP1 protein to GluR1 subunits concurrent with the hypoxic excitotoxic cascade. Rather we propose that through interactions with GluR1 clusters, NP1 modulates the function of AMPA receptors in a manner whereby increased NP1-GluR1 interactions sensitize neurons to hypoxia-induced excitotoxic death.
- PICK1 (PRKCA-binding protein) up-regulates the activity of AMPA (protein family) by binding.
  Evidence (PMID 25784538; Chlorocebus aethiops, COS-7 cell; inferred from family member): RAB39B directs GluA2 trafficking in neurons. GTP-bound RAB39B interacts with PICK1. In line with evidence that PICK1 can dimerize, the structural model suggests that dimerization of PICK1 is a prerequisite for simultaneous recognition of both RAB39B and GluA2 each by one of the PICK1 molecules in the PICK1 dimer (Fig. 6a–c). The existence of such complex is supported by our co-immunoprecipitation experiments shown above.
- glutamic acid (small molecule) up-regulates the activity of AMPA (protein family) by chemical activation.
  Evidence (PMID 15919192; Homo sapiens): Glutamate receptor ion channels mediate excitatory responses at the majority of CNS synapses. The glutamate receptor ion channels (iGluRs) are abundantly expressed in the brain and spinal cord and mediate responses at the vast majority of excitatory synapses. Mammalian iGluRs are encoded by 18 genes that assemble to form four major families, the AMPA, kainate, NMDA and delta receptors. There are four AMPA receptor genes (GluR1–4); five kainate receptor genes (GluR5–7, plus KA1 and KA2); seven NMDA receptor genes (NR1, NR2A-D, NR3A and NR3B); and two delta subunits.
- CAMK2A (Calcium/calmodulin-dependent protein kinase type II subunit alpha) up-regulates AMPA (protein family) by phosphorylation.
  Evidence (PMID 12536214; Homo sapiens; inferred from family member): Receptor internalization, altered;intracellular localization
- CAMK2G (Calcium/calmodulin-dependent protein kinase type II subunit gamma) up-regulates the activity of AMPA (protein family) by phosphorylation.
  Evidence (PMID 12609872; inferred from family member): Direct phosphorylation of the GluR1 subunit of postsynaptic AMPA receptors by Ca(2+)/calmodulin-dependent protein kinase II (CaM-KII) is believed to be one of the major contributors to the enhanced strength of glutamatergic synapses in CA1 area of hippocampus during long-term potentiation.   Validity of the approach was confirmed by modeling, and silence analysis was applied then to the GluR1 AMPA receptor mutated at S831, the site phosphorylated by CaM-KII during long-term potentiation. Silence analysis indicates that a negative charge at S831 is a critical determinant for the enhanced channel function as a charge carrier. Silence and variance analyses, when applied to the same sets of data, were in agreement on the receptor regulation upon mutations.
- PRKACA (cAMP-dependent protein kinase catalytic subunit alpha) up-regulates AMPA (protein family) by phosphorylation.
  Evidence (PMID 12536214; Homo sapiens; inferred from family member): We found that pka phosphorylation of the ampa receptor subunits glur4 and glur1 directly controlled the synaptic incorporation of ampa receptors in organotypic slices from rat hippocampus.
- PRKACA (cAMP-dependent protein kinase catalytic subunit alpha) up-regulates the activity of AMPA (protein family) by phosphorylation.
  Evidence (PMID 12536214; Homo sapiens; inferred from family member): We found that pka phosphorylation of the ampa receptor subunits glur4 and glur1 directly controlled the synaptic incorporation of ampa receptors in organotypic slices from rat hippocampus.
- PRKCG (Protein kinase C gamma type) up-regulates AMPA (protein family) by phosphorylation.
  Evidence (PMID 12536214; Homo sapiens; inferred from family member): We found that pka phosphorylation of the ampa receptor subunits glur4 and glur1 directly controlled the synaptic incorporation of ampa receptors in organotypic slices from rat hippocampus.
- IQSEC2 (IQ motif and SEC7 domain-containing protein 2) up-regulates the quantity of AMPA (protein family) by relocalization.
  Evidence (PMID 27009485; Homo sapiens, brain): BRAG1 increases the synaptic recycling pool of AMPARs.these data suggest that the BRAG1 enhancement of AMPAR transmission is mediated by the increased expression of the recycling pool of synaptic GluA2/3 receptors.
- SHANK3 (SH3 and multiple ankyrin repeat domains protein 3) up-regulates the quantity of AMPA (protein family) by relocalization.
  Evidence (PMID 28179641; Homo sapiens, neuron): SHANK proteins are 'master' scaffolding proteins that tether and organize intermediate scaffolding proteins. They are located at excitatory synapses, where they are crucial for proper synaptic development and function. SAPAP proteins subsequently bind to the PDZ domain of members of the SHANK protein family. SHANK proteins then bind to the actin cytoskeleton and to Homer protein, which in turn interacts with mGluRs. Through these extended links, PSD95, SAPAP, SHANK and Homer proteins form a quaternary complex that brings together mGluR and NMDAR complexes in the PSD (FIG. 3).
- PPP1CA (Serine/threonine-protein phosphatase PP1-alpha catalytic subunit) down-regulates the activity of AMPA (protein family) by dephosphorylation.
  Evidence (PMID 14751588; Homo sapiens): Dopamine and cyclic adenosine 3',5'-monophosphate-regulated phosphoprotein, 32 kDa (DARPP-32) is a key element of dopamine/D1/DARPP-32/protein phosphatase-1 (PP-1) signaling cascades of mammalian brain. Phosphorylation of AMPA receptors due to DARPP-32/PP1 signaling cascade increases AMPA channel activity and currents
- FUS (RNA-binding protein FUS) represses the expression of AMPA (protein family) by post transcriptional regulation (indirect).
  Evidence (PMID 28515487; Mus musculus, spinal cord; inferred from family member): This conclusion is also supported by the analysis of alternative splicing events inhFUS+/+;Smn+/−mice. As shown in Fig.6b, the splicing of Dusp22, Mphosph9, Adarb1, hnRNP A2/B1, Gria4, Vps16, Atxn2 and Agrin, which are significantly affected inhFUS+/+mice, is not further modified by SMN decrease
- MECP2 (Methyl-CpG-binding protein 2) represses the expression of AMPA (protein family) by transcriptional regulation.
  Evidence (PMID 22262897; Rattus norvegicus, cerebral cortical neuron; inferred from family member): Bicuculline treatment also leads to an increase in the levels of the transcriptional repressor MeCP2, which binds to the GluR2 promoter along with the corepressors HDAC1 and mSin3A.
- PRKCA (Protein kinase C alpha type) acts, with unknown effect, on AMPA (protein family) by phosphorylation.
  Evidence (PMID 10366608; in vitro; inferred from 70% of family members): In addition, we identified threonine 830 as a potential PKC phosphorylation site.